MNXR207070: reaction in the MetaNetX namespace

Reaction: UMP + 2,3-Bis(3-hydroxytetradecanoyl)-beta-D-glucosaminyl 1-phosphate + 2 H(+) = UDP-2,3-bis(3-hydroxytetradecanoyl)glucosamine + H2O
Mass and charge balanced.
Compounds:
- UMP (MNXM1104823; chebi:57865), C9H11N2O9P, charge -2, SMILES O=C1C=CN([C@@H]2O[C@H](COP(=O)([O-])[O-])[C@@H](O)[C@H]2O)C(=O)N1
- 2,3-Bis(3-hydroxytetradecanoyl)-beta-D-glucosaminyl 1-phosphate (MNXM1560663; vmhM:lipidX), C34H64NO12P, charge -2, SMILES CCCCCCCCCCCC(O)CC(=O)OC1C(O)C(CO)OC(OP(=O)([O-])O)C1N=C([O-])CC(O)CCCCCCCCCCC
- H(+) (MNXM1; mnx:PROTON), H, charge 1, SMILES [H+]
- UDP-2,3-bis(3-hydroxytetradecanoyl)glucosamine (MNXM727269; biggM:u23ga), C43H75N3O20P2, charge -2, SMILES CCCCCCCCCCCC(O)CC(=O)NC1C(OP(=O)([O-])OP(=O)([O-])OCC2OC(N3C=CC(=O)NC3=O)C(O)C2O)OC(CO)C(O)C1OC(=O)CC(O)CCCCCCCCCCC
- H2O (WATER; mnx:WATER), H2O, charge 0, SMILES [H]O[H]

The same reaction in each source database:
- VMH USHD: Water + UDP-2,3-bis(3-hydroxytetradecanoyl)glucosamine => 2 h + UMP + 2,3-Bis(3-hydroxytetradecanoyl)-beta-D-glucosaminyl 1-phosphate
